L-tyrosine biosynthesis in Staphylococcus aureus (strain MRSA252)

Class: Amino-acid biosynthesis

Sub-pathway: (4-hydroxyphenyl)pyruvate from prephenate (NAD(+) route)
Step 1 of 1: Prephenate dehydrogenase, gene tyrA (SAR1378), UniProt Q6GH39, EC 1.3.1.12
  prephenate + NAD(+) = 3-(4-hydroxyphenyl)pyruvate + CO2 + NADH [RHEA:13869]
